Olfr1177 (MGI:MGI:3031011)
GO-CAM causal activity model. Organism: Mus musculus.

Annotated activities:
- Or5d3 acts causally upstream of or within G protein-coupled receptor signaling pathway [sequence alignment: PMID 14611657]
- Or5d3 acts causally upstream of or within sensory perception of smell [sequence alignment: PMID 14611657]
- Or5d3 has olfactory receptor activity [sequence alignment: PMID 14611657]
Other statements:
- Or5d3 (located in membrane) [sequence alignment: PMID 14611657]